EC 3.2.1.53: beta-N-acetylgalactosaminidase (BRENDA)
Reaction: hydrolysis of terminal non-reducing N-acetyl-D-galactosamine residues in N-acetyl-beta-D-galactosaminides
Class: Hydrolases > Glycosylases > Glycosidases, i.e. enzymes that hydrolyse O- and S-glycosyl compounds
Synonyms: Bacillus beta-GlcNAcase, beta-acetylgalactosaminidase, beta-D-N-acetylgalactosaminidase, beta-N-acetylgalactosaminidase, N-acetyl-beta-D-galactosaminidase, N-acetyl-beta-galactosaminidase, N-acetylgalactosaminidase, NgaP

Protein:
- Bos taurus, Aspergillus oryzae, Homo sapiens [Carrasco 2008, Ayers 2014]
- AT173-1; Bacillus sp. (in: Bacteria), Bacillus sp. (in: Bacteria) AT173-1 [Tanaka 1997]
- calf; Bos taurus [Frohwein 1967]
- desert and oasis flies studied, male and female, Neot Hakikar (oasis), Jordan Valley spring (wet), Kfar Adumim starved (arid), Jordan Valley autumn (arid); Phlebotomus papatasi [Jacobson 2007]
- rat; Rattus norvegicus [Izumi 1983]
- E9RH20; Paenibacillus sp. [Sumida 2011]

Reaction and mechanism:
- (GalNAcbeta(1-4))n + H2O = (GalNAcbeta(1-4))n-1 + 2-(acetylamino)-2-deoxy-beta-D-galactopyranose (NgaP adopts substrate-assisted catalysis in which residues Glu608 and Asp607 could function as a proton donor and a stabilizer of the 2-acetamide group of the beta-GalNAc at the active site, respectively); Paenibacillus sp. [Sumida 2011]

Natural substrates and products:
- beta-N-acetylgalactosaminylated oligosaccharides + H2O -> ?; Bacillus sp. (in: Bacteria), Bacillus sp. (in: Bacteria) AT173-1 [Tanaka 1997]
- N-acetyl-beta-D-galactosaminides + H2O -> ?; Rattus norvegicus, Bos taurus [Izumi 1983, Frohwein 1967]

Substrates and products:
- enzyme cleaves the nonreducing terminal beta-GalNAc residues of gangliotriaosylceramide and globotetraosylceramide. Enzyme prefers the GalNAc-1,4-linkage over the GalNAc-1,3-linkage; Paenibacillus sp. [Sumida 2011]
- 4-methylumbelliferyl beta-N-acetylgalactosaminide + H2O -> 4-methylumbelliferone + N-acetyl-beta-D-galactosamine; Rattus norvegicus [Izumi 1983]
- 4-methylumbelliferyl-beta-D-N-acetylgalactosaminide + H2O -> 4-methylumbelliferone + N-acetyl-beta-D-galactosamine; Bos taurus [Carrasco 2008]
- 4-nitrophenyl beta-acetylgalactosaminide + H2O -> 4-nitrophenol + beta-acetylgalactosamine; Bos taurus, Bacillus sp. (in: Bacteria), Bacillus sp. (in: Bacteria) AT173-1 [Frohwein 1967, Tanaka 1997]
- 4-nitrophenyl beta-N-acetylglucosaminide + H2O -> beta-N-acetylglucosamine + 4-nitrophenol (1-3% of the activity with 4-nitrophenyl beta-N-acetylgalactosaminide); Paenibacillus sp. [Sumida 2011]
- 4-nitrophenyl N-acetyl-beta-D-galactosaminopyranoside + H2O -> N-acetyl-D-galactosamine + 4-nitrophenol; Paenibacillus sp. [Sumida 2011]
- 4-nitrophenyl-N-acetyl-beta-D-galactosaminide + H2O -> 4-nitrophenol + N-acetyl-beta-D-glucosamine (activity measured in whole fly homogenates, substrate concentration of 6 mM in citrate buffer, flies of arid regions tend to produce more beta-N-acetylgalactosaminidase than those originating in sugar-rich environments); Phlebotomus papatasi [Jacobson 2007]
- beta-phenyl-N-acetylgalactosamines + H2O -> ? (substrate specificity 85%); Bos taurus [Frohwein 1967]
- GalNAc-beta-1,3-Gal-alpha-1,4-Gal-beta-1,4-Glc-beta-1,1-Cer + H2O -> GalNAc + Gal-alpha-1,4-Gal-beta-1,4-Glc-beta-1,1-Cer (i.e. globotetraosylceramide, 39% of the activity with GalNAc-1,4-Gal-1,4-Glc-1,1-Cer); Paenibacillus sp. [Sumida 2011]
- GalNAc-beta-1,4-Gal-beta-1,4-Glc-beta-1,1-Cer -> GalNAc + Gal-beta-1,4-Glc-beta-1,1-Cer (i.e. asialo-GM2); Paenibacillus sp. [Sumida 2011]
- N-acetyl-beta-D-galactosaminides + H2O -> N-acetyl-D-galactosamine + an alcohol (e.g. 4-methylumbelliferyl-beta-N-acetylgalactosaminide; product: e.g. 4-methylumbelliferone); Rattus norvegicus, Bos taurus [Izumi 1983, Frohwein 1967]
- N-acetyl-beta-D-galactosaminides + H2O -> N-acetyl-D-galactosamine + an alcohol (substrate specificity towards beta-GalNAc residues is markedly higher than those of any other beta-GalNacase); Bacillus sp. (in: Bacteria), Bacillus sp. (in: Bacteria) AT173-1 [Tanaka 1997]
- p-nitrophenyl beta-N-acetylgalactosaminide + H2O -> ?; Bos taurus, Bacillus sp. (in: Bacteria), Bacillus sp. (in: Bacteria) AT173-1 [Frohwein 1967, Tanaka 1997]

Metals and ions:
- Mg2+ (relative activity in presence of MgSO4 10 mM 104%); Bacillus sp. (in: Bacteria) [Tanaka 1997]

Activators (+):
- dithiothreitol; Bacillus sp. (in: Bacteria) [Tanaka 1997]
- N-ethylmaleimide (1mM solution increase the reaction rates 2-3fold); Bos taurus [Frohwein 1967]

Inhibitors (-):
- AgNO3; Bos taurus [Frohwein 1967]
- Cu2+ (5 mM, strong inhibition); Paenibacillus sp. [Sumida 2011]
- Cu2+ (enzyme activity completely inhibited in the presence of 10 mM CuSO4); Bacillus sp. (in: Bacteria) [Tanaka 1997]
- Fe2+ (enzyme activity completely inhibited in the presence of 10 mM FeSO4); Bacillus sp. (in: Bacteria) [Tanaka 1997]
- Hg2+ (5 mM, strong inhibition); Paenibacillus sp. [Sumida 2011]
- mannose (inhibition of beta-N-acetylgalactosaminidase but activation of alpha-N-acetylgalactosaminidase, three concentrations of 10, 50, and 100 mM tested); Phlebotomus papatasi [Jacobson 2007]
- methyl 2,5-dideoxy-2,5-imino-D-allonamide; Aspergillus oryzae, Homo sapiens [Ayers 2014]
- methyl 2,5-dideoxy-2,5-imino-D-mannonamide; Aspergillus oryzae, Homo sapiens [Ayers 2014]
- methyl 2,5-dideoxy-2,5-imino-D-talonamide; Aspergillus oryzae, Homo sapiens [Ayers 2014]
- methyl 2,5-dideoxy-2,5-imino-L-gulonamide; Aspergillus oryzae, Homo sapiens [Ayers 2014]
- N-acetylgalactosamine; Rattus norvegicus [Izumi 1983]
- N-acetylgalactosamine (competitive inhibition); Bos taurus [Frohwein 1967]
- N-acetylgalactosamine (dose dependent inhibition, at lower levels than inhibition by N-acetylglucosamine, three concentrations of 10, 50, and 100 mM tested); Phlebotomus papatasi [Jacobson 2007]
- N-acetylgalactosamine (relative activity in presence of 10 mM 50%, in presence of 50 mM 12%); Bacillus sp. (in: Bacteria) [Tanaka 1997]
- N-acetylgalactosaminide thiazoline (competitive); Paenibacillus sp. [Sumida 2011]
- N-acetylglucosamine (constant inhibition, three concentrations of 10, 50, and 100 mM tested); Phlebotomus papatasi [Jacobson 2007]
- N-acetylglucosamine (no inhibition at N-acetylglucosamine concentration of 40 mM); Bos taurus [Frohwein 1967]
- N-acetylglucosaminide thiazoline; Paenibacillus sp. [Sumida 2011]
- Ni2+ (5 mM, strong inhibition); Paenibacillus sp. [Sumida 2011]
- p-hydroxymercuribenzoate; Bos taurus [Frohwein 1967]
- Urea (relative activity in presence of 2 M 32%); Bacillus sp. (in: Bacteria) [Tanaka 1997]
- Zn2+ (enzyme activity completely inhibited in the presence of 10 mM ZnSO4); Bacillus sp. (in: Bacteria) [Tanaka 1997]

Ki:
- 0.0000013 mM for N-acetylgalactosaminide thiazoline (pH 6.0, 37°C); Paenibacillus sp. [Sumida 2011]
- 0.0468 mM for N-acetylglucosaminide thiazoline (pH 6.0, 37°C); Paenibacillus sp. [Sumida 2011]

IC50:
- 0.00035 mM for methyl 2,5-dideoxy-2,5-imino-D-mannonamide (pH 4.5, 37°C); Aspergillus oryzae [Ayers 2014]
- 0.001 mM for methyl 2,5-dideoxy-2,5-imino-D-mannonamide (pH 4.5, 37°C); Homo sapiens [Ayers 2014]
- 0.0028 mM for methyl 2,5-dideoxy-2,5-imino-D-allonamide (pH 4.5, 37°C); Homo sapiens [Ayers 2014]
- 0.0036 mM for methyl 2,5-dideoxy-2,5-imino-D-talonamide (pH 4.5, 37°C); Homo sapiens [Ayers 2014]
- 0.0073 mM for methyl 2,5-dideoxy-2,5-imino-L-gulonamide (pH 4.5, 37°C); Aspergillus oryzae [Ayers 2014]
- 0.0095 mM for methyl 2,5-dideoxy-2,5-imino-D-allonamide (pH 4.5, 37°C); Aspergillus oryzae [Ayers 2014]
- 0.025 mM for methyl 2,5-dideoxy-2,5-imino-D-talonamide (pH 4.5, 37°C); Aspergillus oryzae [Ayers 2014]
- 0.026 mM for methyl 2,5-dideoxy-2,5-imino-L-gulonamide (pH 4.5, 37°C); Homo sapiens [Ayers 2014]

KM:
- 0.09 mM for 4-nitrophenyl beta-N-acetylgalactosaminide (mutant E608Q, pH 6.0, 37°C); Paenibacillus sp. [Sumida 2011]
- 0.2 mM for 4-nitrophenyl beta-N-acetylgalactosaminide (mutant E608D, pH 6.0, 37°C); Paenibacillus sp. [Sumida 2011]
- 0.35 mM for 4-nitrophenyl beta-acetylgalactosaminide; Bos taurus [Frohwein 1967]
- 0.35 mM for 4-nitrophenyl beta-N-acetylgalactosaminide (pH 6.0, 37°C); Paenibacillus sp. [Sumida 2011]
- 0.42 mM for 4-methylumbelliferyl beta-N-acetylgalactosaminide; Rattus norvegicus [Izumi 1983]
- 1 mM for 4-nitrophenyl beta-acetylgalactosaminide; Bacillus sp. (in: Bacteria) [Tanaka 1997]
- 1.74 mM for 4-nitrophenyl beta-N-acetylgalactosaminide (mutant D607E, pH 6.0, 37°C); Paenibacillus sp. [Sumida 2011]

kcat:
- 0.08 s-1 for 4-nitrophenyl beta-N-acetylgalactosaminide (mutant E608Q, pH 6.0, 37°C); Paenibacillus sp. [Sumida 2011]
- 0.1 s-1 for 4-nitrophenyl beta-N-acetylgalactosaminide (mutant D607E, pH 6.0, 37°C); Paenibacillus sp. [Sumida 2011]
- 0.38 s-1 for 4-nitrophenyl beta-N-acetylgalactosaminide (mutant E608D, pH 6.0, 37°C); Paenibacillus sp. [Sumida 2011]
- 7.3 s-1 for 4-nitrophenyl beta-N-acetylgalactosaminide (wild-type, pH 6.0, 37°C); Paenibacillus sp. [Sumida 2011]

kcat/KM:
- 0.06 mM-1 s-1 for 4-nitrophenyl beta-N-acetylgalactosaminide (mutant D607E, pH 6.0, 37°C); Paenibacillus sp. [Sumida 2011]
- 0.88 mM-1 s-1 for 4-nitrophenyl beta-N-acetylgalactosaminide (mutant E608Q, pH 6.0, 37°C); Paenibacillus sp. [Sumida 2011]
- 1.9 mM-1 s-1 for 4-nitrophenyl beta-N-acetylgalactosaminide (mutant E608D, pH 6.0, 37°C); Paenibacillus sp. [Sumida 2011]
- 20.9 mM-1 s-1 for 4-nitrophenyl beta-N-acetylgalactosaminide (pH 6.0, 37°C); Paenibacillus sp. [Sumida 2011]

Specific activity:
- assay described, enzyme activity measured in homogenates of 10 to 15 male and female flies before and after sucrose meals, monitoring by spectroscopy, values of relative activity indicated; Phlebotomus papatasi [Jacobson 2007]
- pH 7.2, activity during the two phases of the oestrous cycle, with significant higher levels of activity during the follicular phase; Bos taurus [Carrasco 2008]
- 15.4 µmol/min/mg; Bacillus sp. (in: Bacteria) [Tanaka 1997]
- 9.8 µmol/min/mg; Rattus norvegicus [Izumi 1983]

Localisation:
- oviducal fluid; Bos taurus [Carrasco 2008]
- lysosome; Rattus norvegicus [Izumi 1983]

Source tissue:
- brain; Rattus norvegicus, Bos taurus [Izumi 1983, Frohwein 1967]
- commercial preparation; Homo sapiens, Aspergillus oryzae [Ayers 2014]
- culture medium (AT 173-1, culture broth centrifuged to remove cells); Bacillus sp. (in: Bacteria) [Tanaka 1997]
- HL-60 cell; Homo sapiens [Ayers 2014]
- liver; Bos taurus [Frohwein 1967]
- oviduct; Bos taurus [Carrasco 2008]
- spleen; Bos taurus [Frohwein 1967]
- whole body (whole fly homogenates); Phlebotomus papatasi [Jacobson 2007]

Variants:
- D607E (Km is increased by 5-fold, the kcat is decreased to 1.4% of wild-type); Paenibacillus sp. [Sumida 2011]
- D607N (activity is completely abolished); Paenibacillus sp. [Sumida 2011]
- E608D (Km value is decreased to about 57% and the kcat value is decreased to about 5.2% of wild-type); Paenibacillus sp. [Sumida 2011]
- E608Q (Km value is decreased to about 26% and the kcat value is decreased to about 1.1% of wild-type); Paenibacillus sp. [Sumida 2011]

Subunits:
- x * 115000, SDS-PAGE; Paenibacillus sp. [Sumida 2011]

Molecular weight:
- 115000 Da (x * 115000, SDS-PAGE); Paenibacillus sp. [Sumida 2011]
- 210000 Da (gel filtration); Rattus norvegicus [Izumi 1983]
- 48000 Da (SDS-PAGE, enzyme denatured with SDS and 2-mercaptoethanol); Bacillus sp. (in: Bacteria) [Tanaka 1997]
- 54000 Da (native enzyme, gel filtration); Bacillus sp. (in: Bacteria) [Tanaka 1997]
- 82000 Da (sucrose density gradient centrifugation); Rattus norvegicus [Izumi 1983]

pH optimum:
- 5.5 (p-nitrophenyl beta-N-acetylgalactosaminide); Bos taurus [Frohwein 1967]
- 6 (4-methylumbelliferyl beta-N-acetylgalactosaminide); Rattus norvegicus, Bacillus sp. (in: Bacteria) [Izumi 1983, Tanaka 1997]
- 6.6 (assay at, pH-optimum estimated for); Phlebotomus papatasi [Jacobson 2007]

pH range:
- 4 (not active below, p-nitrophenyl beta-N-acetylgalactosaminide); Bos taurus [Frohwein 1967]
- 5.5-9.5 (enzyme retains more than 80% activity); Bacillus sp. (in: Bacteria) [Tanaka 1997]

Temperature optimum:
- 45 °C; Bacillus sp. (in: Bacteria) [Tanaka 1997]

Temperature range:
- 4-45 °C (enzyme gradually inactivated in solution at 4°C, reactivated by incubation with DTT); Bacillus sp. (in: Bacteria) [Tanaka 1997]

Stability:
- cysteine, stabilization; Bos taurus [Frohwein 1967]
- dithiothreitol, stabilization; Bos taurus [Frohwein 1967]

Storage:
- -20 ΒΊC, inactivation after several weeks; Bos taurus [Frohwein 1967]

Organic solvents:
- Acetone (inactivation); Bos taurus [Frohwein 1967]

Cloning:
- expression in Escherichia coli; Paenibacillus sp. [Sumida 2011]

Application:
- analysis (comparison of glycolytic and chitinolytic enzyme activities between desert and oasis flies of Phlebotomus papatasi to evaluate potential differences in susceptibility to infection with Leishmania major); Phlebotomus papatasi [Jacobson 2007]

Names used:
- Bacillus beta-GlcNAcase; Bacillus sp. (in: Bacteria) [Tanaka 1997]
- beta-N-acetylgalactosaminidase; Phlebotomus papatasi, Bos taurus [Jacobson 2007, Carrasco 2008]
- NgaP; Paenibacillus sp. [Sumida 2011]

References:
[Izumi 1983] Izumi, T.; Suzuki, K. Neutral beta-N-acetylhexosaminidases of rat brain. Purification and enzymatic and immunological characterization (1983), J. Biol. Chem., 258, 6991-6999.
[Frohwein 1967] Frohwein, Y.Z.; Gatt, S. Isolation of beta-N-acetylhexosaminidase, beta-N-acetylglucosaminidase, and beta-N-acetylgalactosaminidase from calf brain (1967), Biochemistry, 6, 2775-2782.
[Tanaka 1997] Tanaka, A.; Ozaki, S. Purification and characterization of beta-N-acetylgalactosaminidase from Bacillus sp. AT173-1 (1997), J. Biochem., 122, 330-336.
[Jacobson 2007] Jacobson, R.L.; Studentsky, L.; Schlein, Y. Glycolytic and chitinolytic activities of Phlebotomus papatasi (Diptera: Psychodidae) from diverse ecological habitats (2007), Folia Parasitol., 54, 301-309.
[Carrasco 2008] Carrasco, L.C.; Coy, P.; Aviles, M.; Gadea, J.; Romar, R. Glycosidase determination in bovine oviducal fluid at the follicular and luteal phases of the oestrous cycle (2008), Reprod. Fertil. Dev., 20, 808-817.
[Sumida 2011] Sumida, T.; Fujimoto, K.; Ito, M. Molecular cloning and catalytic mechanism of a novel glycosphingolipid-degrading beta-N-acetylgalactosaminidase from Paenibacillus sp. TS12 (2011), J. Biol. Chem., 286, 14065-14072.
[Ayers 2014] Ayers, B.J.; Glawar, A.F.; Martinez, R.F.; Ngo, N.; Liu, Z.; Fleet, G.W.; Butters, T.D.; Nash, R.J.; Yu, C.Y.; Wormald, M.R.; Nakagawa, S.; Adachi, I.; Kato, A.; Jenkinson, S.F. Nine of 16 stereoisomeric polyhydroxylated proline amides are potent beta-N-acetylhexosaminidase inhibitors (2014), J. Org. Chem., 79, 3398-3409.